EIF5A hypusination in Parastagonospora nodorum (strain SN15 / ATCC MYA-4574 / FGSC 10173) (Glume blotch fungus) (Phaeosphaeria nodorum)

Class: Protein modification

Member: Deoxyhypusine hydroxylase, gene LIA1, UniProt Q0UHL8, EC 1.14.99.29
  [eIF5A protein]-deoxyhypusine + AH2 + O2 = [eIF5A protein]-hypusine + A + H2O [RHEA:14101]
  Cofactors: Fe(2+)
  Location: Cytoplasm. Nucleus
  Function: Catalyzes the hydroxylation of the N(6)-(4-aminobutyl)-L-lysine intermediate to form hypusine, an essential post-translational modification only found in mature eIF-5A factor.
  Evidence for the pathway: by sequence model
